MNXR199535: reaction in the MetaNetX namespace

Reaction: a 2-[(3S,4R,5R)-3,4,5,6-tetrahydroxy-2-oxohexylidene]amine (MNXM1562764) + H2O (WATER) = D-glucosone (MNXM7244) + a primary amine (MNXM730110)
Not balanced or not checked.

The same reaction in each source database:
- MetaCyc RXN-22785: a 2-[(3S,4R,5R)-3,4,5,6-tetrahydroxy-2-oxohexylidene]amine + H2O => D-glucosone + a primary amine
